Riboflavin metabolism in Xanthomonas oryzae
Subsystem of Konduru2020 - Genome-scale metabolic reconstruction and in silico analysis of rice leaf blight pathogen, Xanthomonas oryzae (BioModels MODEL1912100001), a genome-scale metabolic model of Xanthomonas oryzae. It holds 12 reactions and 10 genes.

1. GTP cyclohydrolase II (GTPCII), EC 3.5.4.25
   GTP + 3 H2O -> 2,5-Diamino-6-hydroxy-4-(5'-phosphoribosylamino)-pyrimidine + Formate + Diphosphate  (cytosol or cell or cytosol)
   Genes: XOO0594

2. Diaminohydroxyphosphoribosylaminopyrimidine deaminase (DHPPDA), EC 3.5.4.26
   2,5-Diamino-6-hydroxy-4-(5'-phosphoribosylamino)-pyrimidine + H2O -> 5-Amino-6-(5'-phosphoribosylamino)uracil + H+ + Ammonium  (cytosol or cell or cytosol)
   Genes: XOO3856

3. 5-amino-6-(5-phosphoribosylamino)uracil reductase (APRAUR), EC 1.1.1.193
   5-Amino-6-(5'-phosphoribosylamino)uracil + H+ + NADPH -> 5-Amino-6-(5'-phosphoribitylamino)uracil + NADP+  (cytosol or cell or cytosol)
   Genes: XOO3856

4. Pyrimidine phosphatase (PMDPHT), EC 3.6.1.-
   5-Amino-6-(5'-phosphoribitylamino)uracil + H2O -> 4-(1-D-Ribitylamino)-5-aminouracil + Phosphate  (cytosol or cell or cytosol)

5. LMZS, EC 2.5.1.78
   4-(1-D-Ribitylamino)-5-aminouracil + 3,4-dihydroxy-2-butanone 4-phosphate -> 6,7-Dimethyl-8-(1-D-ribityl)lumazine + 2 H2O + Phosphate  (cytosol or cell or cytosol)
   Genes: XOO3852

6. RBFS, EC 2.5.1.9
   2 6,7-Dimethyl-8-(1-D-ribityl)lumazine -> 4-(1-D-Ribitylamino)-5-aminouracil + Riboflavin  (cytosol or cell or cytosol)
   Genes: XOO3854

7. R5PPH, EC 3.1.3.2
   FMN + H2O <-> Phosphate + Riboflavin  (cytosol or cell or cytosol)
   Genes: XOO0246 or XOO3792 or XOO4633

8. Riboflavin kinase (RBFK), EC 2.7.1.26
   ATP + Riboflavin -> ADP + FMN + H+  (cytosol or cell or cytosol)
   Genes: XOO1625

9. FMN adenylyltransferase (FMNAT), EC 2.7.7.2
   ATP + FMN + H+ -> FAD + Diphosphate  (cytosol or cell or cytosol)
   Genes: XOO1625

10. FMNNPOR, EC 1.5.1.38
   Reduced FMN + NADP+ <-> FMN + H+ + NADPH  (cytosol or cell or cytosol)
   Genes: XOO4335

11. Thiamin phosphatase (THMP), EC 3.1.3.2
   H2O + Thiamin monophosphate -> Phosphate + Thiamin  (cytosol or cell or cytosol)
   Genes: XOO0246 or XOO3792 or XOO4633

12. RIB5PFL, EC 4.1.99.12
   D-Ribulose 5-phosphate -> 3,4-dihydroxy-2-butanone 4-phosphate + Formate + H+  (cytosol or cell or cytosol)
   Genes: XOO3853

Genes: XOO3854, XOO1625, XOO0594, XOO0246, XOO3792, XOO4633, XOO3856, XOO3852, XOO4335, XOO3853